MNXR195124: Xaa-Pro aminopeptidase

Reaction: N(6)-(2,4-dinitrophenyl)-L-lysine + Pro-Pro-NH-CH2-CH2-NH-2-aminobenzoyl dihydrochloride = Lys(2,4-dinitrophenyl)-Pro-Pro-NH-CH2-CH2-NH-2-aminobenzoyl dihydrochloride + H2O
Not balanced or not checked.
Compounds:
- N(6)-(2,4-dinitrophenyl)-L-lysine (MNXM1107565; chebi:53080), C12H16N4O6, charge 0, SMILES N[C@@H](CCCCNC1=CC=C([N+](=O)[O-])C=C1[N+](=O)[O-])C(=O)O
- Pro-Pro-NH-CH2-CH2-NH-2-aminobenzoyl dihydrochloride (MNXM1137448; sabiorkM:32094)
- Lys(2,4-dinitrophenyl)-Pro-Pro-NH-CH2-CH2-NH-2-aminobenzoyl dihydrochloride (MNXM1137449; sabiorkM:32096)
- H2O (WATER; mnx:WATER), H2O, charge 0, SMILES [H]O[H]
EC numbers: 3.4.11.9 (Xaa-Pro aminopeptidase)

The same reaction in each source database:
- SABIO-RK 15737: H2O + Lys(2,4-dinitrophenyl)-Pro-Pro-NH-CH2-CH2-NH-2-aminobenzoyl dihydrochloride = Pro-Pro-NH-CH2-CH2-NH-2-aminobenzoyl dihydrochloride + Dinitrophenyl-lysine
